# Universal ribosomal protein uL13
Organism: Homo sapiens
Source: UniProt family, family

Members (3):
1. MRPL13, RPL13A, RPL13AP3